Regulon: Arth_2426 regulon
Organism: Arthrobacter chlorophenolicus A6
Source: RegPrecise 3
Regulator type: Transcription factor
Regulation mode: repressor
Size: 5 genes in 2 operons
Method: comparative genomics reconstruction; positions are relative to the first gene's start codon
Biological process: Sugar utilization
Regulator family: LacI
Regulator locus tag: Achl_2180
Regulog: Arth_2426 - Micrococcineae

Regulated operons:
- Arth_2426-Achl_2181. Sites: TTGGGAAAGCGCATTCCCAC at -128 (score 6.2); GTTGGCAAGCGCTTTCCGGA at -79 (score 5.9). Genes: Arth_2426 (Achl_2180): Sugar utilization transctriptional regulator, LacI family; Achl_2181: putative lipase/esterase.
- SCO2752-SCO2751-SCO2750. Sites: TCCGGAAAGCGCTTGCCAAC at -110 (score 5.9); GTGGGAATGCGCTTTCCCAA at -61 (score 6.2). Genes: SCO2752 (Achl_2179): Predicted glucose-fructose oxidoreductase; SCO2751 (Achl_2178): Conserved hypothetical protein, potentially related to sugar utilization; SCO2750 (Achl_2177): Predicted sugar phosphate isomerases/epimerase.
